Regulon: ArgR regulon
Organism: Streptomyces griseus subsp. griseus NBRC 13350
Source: RegPrecise 3
Regulator type: Transcription factor
Regulation mode: repressor (activator)
Size: 9 genes in 4 operons
Method: comparative genomics reconstruction; positions are relative to the first gene's start codon
Biological process: Arginine biosynthesis
Effector: Arginine
Regulator family: ArgR
Regulator locus tag: SGR_5964
Regulog: ArgR - Streptomycetaceae

Regulated operons:
- argG. Sites: TGTTGCATGATCATGCATAA at -37 (score 5.3); TCATGCATAAGAATGCATAC at -27 (score 5.1). Genes: argG (SGR_3668): Argininosuccinate synthase (EC 6.3.4.5).
- argG-argH. Site: GACTGCATAGTTATACCCAT at -47 (score 4.4). Genes: argG (SGR_5966): Argininosuccinate synthase (EC 6.3.4.5); argH (SGR_5967): Argininosuccinate lyase (EC 4.3.2.1).
- argC-argJ-argB-argD-argR. Sites: CTTTGCATAAAAGTGCGCCG at -57 (score 3.8); CTGCGTATAGTCATGCCATC at -37 (score 4.5). Genes: argC (SGR_5960): N-acetyl-gamma-glutamyl-phosphate reductase (EC 1.2.1.38); argJ (SGR_5961): Glutamate N-acetyltransferase (EC 2.3.1.35) / N-acetylglutamate synthase (EC 2.3.1.1); argB (SGR_5962): Acetylglutamate kinase (EC 2.7.2.8); argD (SGR_5963): Acetylornithine aminotransferase (EC 2.6.1.11); argR (SGR_5964): Arginine metabolism transcriptional regulator ArgR, ArgR family.
- SCO1086. Site: TCGCGCATAACCATGCGACC at -70 (score 4.5). Genes: SCO1086 (SGR_6519): Putative transglutaminase.
